A drug

Properties:
  Formula: C23H31NO5. HCl
  Exact mass: 437.1969
  Mol weight: 437.9569

Efficacy:
  Overactive bladder agent, beta3-Adrenergic receptor agonist

Targets:
  ADRB3

Pathways of the targets:
  Calcium signaling pathway (hsa04020)
  Neuroactive ligand-receptor interaction (hsa04080)

Interactions:
  Drug interaction

Class:
  Cardiovascular agent
  DG01456  Adrenergic receptor agonist
  DG01455  beta-Adrenergic receptor agonist
  DG01453  beta3-Adrenergic receptor agonist

The drug described above: Ritobegron ethyl hydrochloride (JAN)
KEGG drug D09732

Classification:
  Drug groups > Cardiovascular agent > DG01456  Adrenergic receptor agonist > DG01455  beta-Adrenergic receptor agonist > DG01453  beta3-Adrenergic receptor agonist
  Target-based classification of drugs > G Protein-coupled receptors > Rhodopsin family > Adrenaline > ADRB3

Cross-references:
  PubChem: 124490472
  LigandBox: D09732
